OTOG: pathway-derived functional interactions
Reactome functional interaction network. Organism: Homo sapiens.

- OTOG acts on [activation] CASK, CDH23, CIB2, CLIC5, EPB41L1, EPB41L3, EPS8, EPS8L2, ESPN, ESPNL, EZR, FSCN2, GRXCR1, GRXCR2, GSN, LHFPL5, MPP1, MSN, MYH9, MYO15A, MYO1C, MYO3A, MYO3B, MYO7A, PCDH15, PJVK, PLS1, RDX, RIPOR2, SPTAN1, SPTBN1, TMC1, TMC2, TMIE, TPRN, TRIOBP, TWF1, TWF2, USH1C, USH1G, WHRN, XIRP2.
- OTOG is functionally linked, without direction, to [same complex] OTOGL, STRC.